Target: NHSL1
Organism: Homo sapiens
Identifier: Q5SYE7
Protein name: NHS-like protein 1

Regulation collected from pathway and interaction resources:
AR (Androgen receptor) regulates transcription of NHSL1 [HTRIdb; PMID 20610535]
FOXP3 (Forkhead box protein P3) regulates transcription of NHSL1 [HTRIdb; PMID 20554955]

Intercellular roles and location: intracellular